A KEGG ortholog group

Reactions catalysed
  dTDP-4-amino-4,6-dideoxy-D-glucose + S-Adenosyl-L-methionine + Reduced acceptor <=> dTDP-3-oxo-4,6-dideoxy-D-glucose + Ammonia + L-Methionine + 5'-Deoxyadenosine + Acceptor (R08583)

Pathways
  Polyketide sugar unit biosynthesis (map00523)
  Metabolic pathways (map01100)
  Biosynthesis of secondary metabolites (map01110)
  Biosynthesis of nucleotide sugars (map01250)

Modules
  dTDP-D-desosamine biosynthesis (M00797)

Functional classification
  Enzymes > 4. Lyases > 4.3  Carbon-nitrogen lyases > 4.3.1  Ammonia-lyases > 4.3.1.30  this ortholog

This ortholog is dTDP-4-amino-4,6-dideoxy-D-glucose ammonia-lyase.
KEGG ortholog K13309
Symbol: desII, eryCV
EC: 4.3.1.30

References
  Szu PH et al. Characterization and mechanistic studies of DesII: a radical S-adenosyl-L-methionine enzyme involved in the biosynthesis of TDP-D-desosamine. J Am Chem Soc 131:14030-42 (2009) doi:10.1021/ja903354k
  Ruszczycky MW et al. Mechanistic studies of the radical S-adenosyl-L-methionine enzyme DesII: EPR characterization of a radical intermediate generated during its catalyzed dehydrogenation of TDP-D-quinovose. J Am Chem Soc 133:7292-5 (2011) doi:10.1021/ja201212f
  Xue Y et al. A gene cluster for macrolide antibiotic biosynthesis in Streptomyces venezuelae: architecture of metabolic diversity. Proc Natl Acad Sci U S A 95:12111-6 (1998) PMID:9770448
